Terb2 (MGI:MGI:1921651)
GO-CAM causal activity model. Organism: Mus musculus.

Annotated activities:
- Terb2 acts causally upstream of or within homologous chromosome pairing at meiosis [mutant phenotype: PMID 30718482]
- Terb2 acts causally upstream of or within meiotic attachment of telomere to nuclear envelope [mutant phenotype: PMID 30718482]
- Terb2 acts causally upstream of or within double-strand break repair involved in meiotic recombination [mutant phenotype: PMID 30718482]
- Terb2 acts causally upstream of or within synaptonemal complex assembly [mutant phenotype: PMID 30718482]
- Terb2 acts causally upstream of or within oogenesis [mutant phenotype: PMID 30718482]
- Terb2 acts causally upstream of or within spermatogenesis [mutant phenotype: PMID 30718482]
- Terb2 has protein binding; input Terb1 [physical interaction: PMID 30718482]
- Terb2 has protein binding; input Majin [physical interaction: PMID 30718482]
Other statements:
- Terb2 (located in nuclear envelope) [direct assay: PMID 30718482]